Social behavior enabled by hcn2b Drer
Organism: Danio rerio
Type: Gene Ontology causal activity model
Gene products: hcn2b

Activities:
1. activity of hcn2b [mutant phenotype: PMID 40962048]
   is causally upstream of or within social behavior [mutant phenotype: PMID 40962048]

2. activity of hcn2b [mutant phenotype: PMID 40962048]
   is causally upstream of or within swimming behavior [mutant phenotype: PMID 40962048]